Irs2: innate immunity interactions
Curated in InnateDB. Organism: Mus musculus.

- Irs2 interacts with Il4ra (physical association). anti bait coimmunoprecipitation, T cell, spleen, PMID 17200144
- Irs2 physically interacts with Jak1 (physical interaction; Jak1 as enzyme, Irs2 as enzyme target). protein kinase assay, fibroblast, PMID 9492017
- Irs2 physically interacts with Jak2 (physical interaction). protein kinase assay, fibroblast, PMID 9492017
- Irs2 physically interacts with Pik3r1 (physical interaction). coimmunoprecipitation, B-cell lymphoma cell, PMID 11160325
- RPTOR interacts with Irs2 (physical association). pull down, epithelial cell, embryonic kidney cell line, PMID 19561084